L-alanine degradation via dehydrogenase pathway in Staphylococcus epidermidis (strain ATCC 12228 / FDA PCI 1200)

Class: Amino-acid degradation

Sub-pathway: NH(3) and pyruvate from L-alanine
Step 1 of 1: Alanine dehydrogenase, gene ald (SE_1384), UniProt Q8CNW8, EC 1.4.1.1
  L-alanine + NAD(+) + H2O = pyruvate + NH4(+) + NADH + H(+) [RHEA:18405]
